NDUFAF1: innate immunity interactions
Curated in InnateDB. Organism: Homo sapiens.

- NDUFAF1 physically interacts with ANXA2 (physical interaction). tandem affinity purification, kidney cell line, PMID 17344420
- NDUFAF1 physically interacts with CALM2 (physical interaction). tandem affinity purification, kidney cell line, PMID 17344420
- NDUFAF1 physically interacts with ECSIT (physical interaction). tandem affinity purification, kidney cell line, PMID 17344420
- NDUFAF1 physically interacts with HSPA8 (physical interaction). tandem affinity purification, kidney cell line, PMID 17344420
- NDUFAF1 physically interacts with HSPD1 (physical interaction). tandem affinity purification, kidney cell line, PMID 17344420
- NDUFAF1 physically interacts with KRT6B (physical interaction). tandem affinity purification, kidney cell line, PMID 17344420
- NDUFAF1 physically interacts with MYL6 (physical interaction). tandem affinity purification, kidney cell line, PMID 17344420
- NDUFAF1 physically interacts with MYLK2 (physical interaction). tandem affinity purification, kidney cell line, PMID 17344420
- NDUFAF1 physically interacts with PPP2R1A (physical interaction). tandem affinity purification, kidney cell line, PMID 17344420
- NDUFAF1 physically interacts with TUBA1B (physical interaction). tandem affinity purification, kidney cell line, PMID 17344420
- NDUFAF1 physically interacts with TUBB (physical interaction). tandem affinity purification, kidney cell line, PMID 17344420
- NDUFAF1 physically interacts with TUFM (physical interaction). tandem affinity purification, kidney cell line, PMID 17344420